SBML model, repository sybila/biodivine-boolean-models: source


Species
- ECMicroenv: levels 0-1. ECMicroenv is an input node marked with an auto-regulation.
- DNAdamage: levels 0-1. DNAdamage is an input node marked with an auto-regulation.
- Metastasis: levels 0-1
- Migration: levels 0-1
- Invasion: levels 0-1
- EMT: levels 0-1
- Apoptosis: levels 0-1
- CellCycleArrest: levels 0-1
- GF: levels 0-1
- TGFbeta: levels 0-1
- p21: levels 0-1
- CDH1: levels 0-1
- CDH2: levels 0-1
- VIM: levels 0-1
- TWIST1: levels 0-1
- SNAI1: levels 0-1
- SNAI2: levels 0-1
- ZEB1: levels 0-1
- ZEB2: levels 0-1
- AKT1: levels 0-1
- DKK1: levels 0-1
- CTNNB1: levels 0-1
- NICD: levels 0-1
- p63: levels 0-1
- p53: levels 0-1
- p73: levels 0-1
- miR200: levels 0-1
- miR203: levels 0-1
- miR34: levels 0-1
- AKT2: levels 0-1
- ERK: levels 0-1
- SMAD: levels 0-1

Logical rules
- Metastasis: level 1 if Migration = 1; otherwise 0
   inputs: Migration (activates)
- Migration: level 1 if Invasion = 1 and EMT = 1 and VIM = 1 and AKT1 = 0 and p63 = 0 and miR200 = 0 and AKT2 = 1 and ERK = 1; otherwise 0
   inputs: Invasion (activates), EMT (activates), VIM (activates), AKT1 (inhibits), p63 (inhibits), miR200 (inhibits), AKT2 (activates), ERK (activates)
- Invasion: level 1 if CDH2 = 0 and CTNNB1 = 1 or CDH2 = 1 and CTNNB1 = 0 and SMAD = 1 or CDH2 = 1 and CTNNB1 = 1; otherwise 0
   inputs: CDH2 (activates), CTNNB1 (activates), SMAD (activates)
- EMT: level 1 if CDH1 = 0 and CDH2 = 1; otherwise 0
   inputs: CDH1 (inhibits), CDH2 (activates)
- Apoptosis: level 1 if ZEB2 = 0 and AKT1 = 0 and p63 = 0 and p53 = 0 and p73 = 0 and miR200 = 0 and miR34 = 1 and ERK = 0 or ZEB2 = 0 and AKT1 = 0 and p63 = 0 and p53 = 0 and p73 = 0 and miR200 = 1 and ERK = 0 or ZEB2 = 0 and AKT1 = 0 and p63 = 0 and p53 = 0 and p73 = 1 and ERK = 0 or ZEB2 = 0 and AKT1 = 0 and p63 = 0 and p53 = 1 and ERK = 0 or ZEB2 = 0 and AKT1 = 0 and p63 = 1 and ERK = 0; otherwise 0
   inputs: ZEB2 (inhibits), AKT1 (inhibits), p63 (activates), p53 (activates), p73 (activates), miR200 (activates), miR34 (activates), ERK (inhibits)
- CellCycleArrest: level 1 if p21 = 0 and ZEB2 = 0 and AKT1 = 0 and miR200 = 0 and miR203 = 0 and miR34 = 1 or p21 = 0 and ZEB2 = 0 and AKT1 = 0 and miR200 = 0 and miR203 = 1 or p21 = 0 and ZEB2 = 0 and AKT1 = 0 and miR200 = 1 or p21 = 0 and ZEB2 = 1 and AKT1 = 0 or p21 = 1 and AKT1 = 0; otherwise 0
   inputs: p21 (activates), ZEB2 (activates), AKT1 (inhibits), miR200 (activates), miR203 (activates), miR34 (activates)
- GF: level 1 if GF = 0 and CDH1 = 0 and CDH2 = 1 or GF = 1 and CDH1 = 0; otherwise 0
   inputs: GF (activates), CDH1 (inhibits), CDH2 (activates)
- TGFbeta: level 1 if ECMicroenv = 0 and CTNNB1 = 0 and NICD = 1 or ECMicroenv = 1 and CTNNB1 = 0; otherwise 0
   inputs: ECMicroenv (activates), CTNNB1 (inhibits), NICD (activates)
- p21: level 1 if AKT1 = 0 and NICD = 0 and p63 = 0 and p53 = 0 and p73 = 0 and AKT2 = 1 and ERK = 0 or AKT1 = 0 and NICD = 0 and p63 = 0 and p53 = 0 and p73 = 1 and ERK = 0 or AKT1 = 0 and NICD = 0 and p63 = 0 and p53 = 1 and ERK = 0 or AKT1 = 0 and NICD = 0 and p63 = 1 and ERK = 0 or AKT1 = 0 and NICD = 1 and p63 = 0 and p53 = 0 and p73 = 0 and AKT2 = 0 and ERK = 0 and SMAD = 1 or AKT1 = 0 and NICD = 1 and p63 = 0 and p53 = 0 and p73 = 0 and AKT2 = 1 and ERK = 0 or AKT1 = 0 and NICD = 1 and p63 = 0 and p53 = 0 and p73 = 1 and ERK = 0 or AKT1 = 0 and NICD = 1 and p63 = 0 and p53 = 1 and ERK = 0 or AKT1 = 0 and NICD = 1 and p63 = 1 and ERK = 0; otherwise 0
   inputs: AKT1 (inhibits), NICD (activates), p63 (activates), p53 (activates), p73 (activates), AKT2 (activates), ERK (inhibits), SMAD (activates)
- CDH1: level 1 if TWIST1 = 0 and SNAI1 = 0 and SNAI2 = 0 and ZEB1 = 0 and ZEB2 = 0 and AKT2 = 0; otherwise 0
   inputs: TWIST1 (inhibits), SNAI1 (inhibits), SNAI2 (inhibits), ZEB1 (inhibits), ZEB2 (inhibits), AKT2 (inhibits)
- CDH2: level 1 if TWIST1 = 1; otherwise 0
   inputs: TWIST1 (activates)
- VIM: level 1 if ZEB2 = 0 and CTNNB1 = 1 or ZEB2 = 1; otherwise 0
   inputs: ZEB2 (activates), CTNNB1 (activates)
- TWIST1: level 1 if SNAI1 = 0 and CTNNB1 = 0 and NICD = 1 or SNAI1 = 0 and CTNNB1 = 1 or SNAI1 = 1; otherwise 0
   inputs: SNAI1 (activates), CTNNB1 (activates), NICD (activates)
- SNAI1: level 1 if TWIST1 = 0 and CTNNB1 = 0 and NICD = 1 and p53 = 0 and miR203 = 0 and miR34 = 0 or TWIST1 = 1 and CTNNB1 = 0 and p53 = 0 and miR203 = 0 and miR34 = 0; otherwise 0
   inputs: TWIST1 (activates), CTNNB1 (inhibits), NICD (activates), p53 (inhibits), miR203 (inhibits), miR34 (inhibits)
- SNAI2: level 1 if TWIST1 = 0 and CTNNB1 = 0 and NICD = 1 and p53 = 0 and miR200 = 0 and miR203 = 0 or TWIST1 = 0 and CTNNB1 = 1 and p53 = 0 and miR200 = 0 and miR203 = 0 or TWIST1 = 1 and p53 = 0 and miR200 = 0 and miR203 = 0; otherwise 0
   inputs: TWIST1 (activates), CTNNB1 (activates), NICD (activates), p53 (inhibits), miR200 (inhibits), miR203 (inhibits)
- ZEB1: level 1 if TWIST1 = 0 and SNAI2 = 0 and CTNNB1 = 0 and NICD = 1 and miR200 = 0 or TWIST1 = 0 and SNAI2 = 0 and CTNNB1 = 1 and miR200 = 0 or TWIST1 = 0 and SNAI2 = 1 and miR200 = 0 or TWIST1 = 1 and SNAI1 = 0 and SNAI2 = 0 and CTNNB1 = 0 and NICD = 1 and miR200 = 0 or TWIST1 = 1 and SNAI1 = 0 and SNAI2 = 0 and CTNNB1 = 1 and miR200 = 0 or TWIST1 = 1 and SNAI1 = 0 and SNAI2 = 1 and miR200 = 0 or TWIST1 = 1 and SNAI1 = 1 and miR200 = 0; otherwise 0
   inputs: TWIST1 (activates), SNAI1 (activates), SNAI2 (activates), CTNNB1 (activates), NICD (activates), miR200 (inhibits)
- ZEB2: level 1 if TWIST1 = 0 and SNAI1 = 0 and NICD = 1 and miR200 = 0 and miR203 = 0 or TWIST1 = 0 and SNAI1 = 1 and miR200 = 0 and miR203 = 0 or TWIST1 = 1 and SNAI1 = 0 and SNAI2 = 0 and NICD = 1 and miR200 = 0 and miR203 = 0 or TWIST1 = 1 and SNAI1 = 0 and SNAI2 = 1 and miR200 = 0 and miR203 = 0 or TWIST1 = 1 and SNAI1 = 1 and miR200 = 0 and miR203 = 0; otherwise 0
   inputs: TWIST1 (activates), SNAI1 (activates), SNAI2 (activates), NICD (activates), miR200 (inhibits), miR203 (inhibits)
- AKT1: level 1 if GF = 0 and TGFbeta = 0 and CDH1 = 0 and CDH2 = 0 and CTNNB1 = 1 and NICD = 1 and p53 = 0 and miR34 = 0 or GF = 0 and TGFbeta = 0 and CDH1 = 0 and CDH2 = 1 and CTNNB1 = 1 and p53 = 0 and miR34 = 0 or GF = 0 and TGFbeta = 1 and CDH1 = 0 and CTNNB1 = 1 and p53 = 0 and miR34 = 0 or GF = 1 and CDH1 = 0 and CTNNB1 = 1 and p53 = 0 and miR34 = 0; otherwise 0
   inputs: GF (activates), TGFbeta (activates), CDH1 (inhibits), CDH2 (activates), CTNNB1 (activates), NICD (activates), p53 (inhibits), miR34 (inhibits)
- DKK1: level 1 if CTNNB1 = 0 and NICD = 1 or CTNNB1 = 1; otherwise 0
   inputs: CTNNB1 (activates), NICD (activates)
- CTNNB1: level 1 if CDH1 = 0 and CDH2 = 0 and AKT1 = 0 and DKK1 = 0 and p63 = 0 and p53 = 0 and miR200 = 0 and miR34 = 0; otherwise 0
   inputs: CDH1 (inhibits), CDH2 (inhibits), AKT1 (inhibits), DKK1 (inhibits), p63 (inhibits), p53 (inhibits), miR200 (inhibits), miR34 (inhibits)
- NICD: level 1 if ECMicroenv = 1 and p63 = 0 and p53 = 0 and p73 = 0 and miR200 = 0 and miR34 = 0; otherwise 0
   inputs: ECMicroenv (activates), p63 (inhibits), p53 (inhibits), p73 (inhibits), miR200 (inhibits), miR34 (inhibits)
- p63: level 1 if DNAdamage = 1 and AKT1 = 0 and NICD = 0 and p53 = 0 and miR203 = 0 and AKT2 = 0; otherwise 0
   inputs: DNAdamage (activates), AKT1 (inhibits), NICD (inhibits), p53 (inhibits), miR203 (inhibits), AKT2 (inhibits)
- p53: level 1 if DNAdamage = 0 and SNAI2 = 0 and AKT1 = 0 and CTNNB1 = 0 and NICD = 0 and p73 = 0 and miR34 = 1 and AKT2 = 0 or DNAdamage = 0 and SNAI2 = 0 and AKT1 = 0 and CTNNB1 = 0 and NICD = 1 and p73 = 0 and AKT2 = 0 or DNAdamage = 0 and SNAI2 = 0 and AKT1 = 0 and CTNNB1 = 1 and p73 = 0 and AKT2 = 0 or DNAdamage = 1 and SNAI2 = 0 and AKT1 = 0 and p73 = 0 and AKT2 = 0; otherwise 0
   inputs: DNAdamage (activates), SNAI2 (inhibits), AKT1 (inhibits), CTNNB1 (activates), NICD (activates), p73 (inhibits), miR34 (activates), AKT2 (inhibits)
- p73: level 1 if DNAdamage = 1 and ZEB1 = 0 and AKT1 = 0 and p53 = 0 and AKT2 = 0; otherwise 0
   inputs: DNAdamage (activates), ZEB1 (inhibits), AKT1 (inhibits), p53 (inhibits), AKT2 (inhibits)
- miR200: level 1 if SNAI1 = 0 and SNAI2 = 0 and ZEB1 = 0 and ZEB2 = 0 and p63 = 0 and p53 = 0 and p73 = 1 and AKT2 = 0 or SNAI1 = 0 and SNAI2 = 0 and ZEB1 = 0 and ZEB2 = 0 and p63 = 0 and p53 = 1 and AKT2 = 0 or SNAI1 = 0 and SNAI2 = 0 and ZEB1 = 0 and ZEB2 = 0 and p63 = 1 and AKT2 = 0; otherwise 0
   inputs: SNAI1 (inhibits), SNAI2 (inhibits), ZEB1 (inhibits), ZEB2 (inhibits), p63 (activates), p53 (activates), p73 (activates), AKT2 (inhibits)
- miR203: level 1 if SNAI1 = 0 and ZEB1 = 0 and ZEB2 = 0 and p53 = 1; otherwise 0
   inputs: SNAI1 (inhibits), ZEB1 (inhibits), ZEB2 (inhibits), p53 (activates)
- miR34: level 1 if SNAI1 = 0 and ZEB1 = 0 and ZEB2 = 0 and AKT1 = 0 and p63 = 0 and p53 = 0 and p73 = 1 and AKT2 = 1 or SNAI1 = 0 and ZEB1 = 0 and ZEB2 = 0 and AKT1 = 0 and p63 = 0 and p53 = 1 and AKT2 = 1; otherwise 0
   inputs: SNAI1 (inhibits), ZEB1 (inhibits), ZEB2 (inhibits), AKT1 (inhibits), p63 (inhibits), p53 (activates), p73 (activates), AKT2 (activates)
- AKT2: level 1 if GF = 0 and TGFbeta = 0 and CDH2 = 0 and TWIST1 = 1 and NICD = 1 and p53 = 0 and miR203 = 0 and miR34 = 0 or GF = 0 and TGFbeta = 0 and CDH2 = 1 and TWIST1 = 1 and p53 = 0 and miR203 = 0 and miR34 = 0 or GF = 0 and TGFbeta = 1 and TWIST1 = 1 and p53 = 0 and miR203 = 0 and miR34 = 0 or GF = 1 and TWIST1 = 1 and p53 = 0 and miR203 = 0 and miR34 = 0; otherwise 0
   inputs: GF (activates), TGFbeta (activates), CDH2 (activates), TWIST1 (activates), NICD (activates), p53 (inhibits), miR203 (inhibits), miR34 (inhibits)
- ERK: level 1 if GF = 0 and CDH2 = 0 and AKT1 = 0 and NICD = 0 and SMAD = 1 or GF = 0 and CDH2 = 0 and AKT1 = 0 and NICD = 1 or GF = 0 and CDH2 = 1 and AKT1 = 0 or GF = 1 and AKT1 = 0; otherwise 0
   inputs: GF (activates), CDH2 (activates), AKT1 (inhibits), NICD (activates), SMAD (activates)
- SMAD: level 1 if TGFbeta = 1 and miR200 = 0 and miR203 = 0; otherwise 0
   inputs: TGFbeta (activates), miR200 (inhibits), miR203 (inhibits)